# Doxepin H1 Antihistamine Smooth Muscle Relaxation Action Pathway (SMP0174926)

Organism: Homo sapiens
Category: Metabolite Pathway / Drug Action

## Summary
Doxepin is an H1-antihistamine that is mainly used as a treatment of depression, anxiety, manic-depressive disorder, and insomnia. H1-antihistamines interfere with the agonist action of histamine at the H1 receptor and are administered to attenuate inflammatory process in order to treat conditions such as allergic rhinitis, allergic conjunctivitis, and urticaria. H1-antihistamines act on H1 receptors in T-cells to inhibit the immune response, in blood vessels to constrict dilated blood vessels, and in smooth muscles of lungs and intestines to relax those muscles. H1-antihistamines interfere with the agonist action of histamine at the H1 receptor and are administered to attenuate inflammatory process in order to treat conditions such as allergic rhinitis, allergic conjunctivitis, and urticaria. H1-antihistamines act on H1 receptors in T-cells to inhibit the immune response, in blood vessels to constrict dilated blood vessels, and in smooth muscles of lungs and intestines to relax those muscles. Allergies causes blood vessel dilation which causes swelling (edema) and fluid leakage. Doxepin also inhibits the H1 histamine receptor on bronchiole smooth muscle myocytes. This normally activates the Gq signalling cascade which activates phospholipase C which catalyzes the production of Inositol 1,4,5-trisphosphate (IP3) and Diacylglycerol (DAG). Because of the inhibition, IP3 doesn't activate the release of calcium from the sarcoplasmic reticulum, and DAG doesn't activate the release of calcium into the cytosol of the endothelial cell. This causes a low concentration of calcium in the cytosol, and it, therefore, cannot bind to calmodulin.Calcium bound calmodulin is required for the activation of myosin light chain kinase. This prevents the phosphorylation of myosin light chain 3, causing an accumulation of myosin light chain 3. This causes muscle relaxation, opening up the bronchioles in the lungs, making breathing easier.

## Proteins
Protein kinase C alpha type (PRKCA, P17252); Myosin light chain kinase, smooth muscle (MYLK, Q15746); Histamine H1 receptor (HRH1, P35367); Voltage-dependent P/Q-type calcium channel subunit alpha-1A (CACNA1A, O00555); Voltage-dependent L-type calcium channel subunit beta-1 (CACNB1, Q02641); Voltage-dependent calcium channel subunit alpha-2/delta-2 (CACNA2D2, Q9NY47); Inositol 1,4,5-trisphosphate receptor type 1 (ITPR1, Q14643); Myosin light chain 3 (MYL3, P08590); Calmodulin-1 (CALM1, P0DP23); Phospholipase; Calmodulin; Kinase

## Genes in the diagram
GNAQ, PLCB1, PPP1CB

## Compounds and other labels in the diagram
Calcium; diacylglycerol; Doxepin; Histamine; Inhibition; Inositol 1,4,5-trisphosphate; Magnesium; Manganese; Phosphatidylinositol 4,5-bisphosphate; Protein

## References
PMID 29126136, PMID 17139284, PMID 17016423, PMID 6387510, PMID 6385987, PMID 7925473, PMID 12508121, PMID 3417683, PMID 3357795, PMID 2789520, PMID 11118617, PMID 10760467, PMID 9628581, PMID 10198165